Pathway figure: Quercetin Alleviates the Accumulation of Superoxide in Sodium Iodate-Induced Retinal Autophagy by Regulating Mitochondrial Reactive Oxygen Species Homeostasis through Enhanced Deacetyl-SOD2 via the Nrf2-PGC-1Alpha-Sirt1 Pathway
Paper: Quercetin Alleviates the Accumulation of Superoxide in Sodium Iodate-Induced Retinal Autophagy by Regulating Mitochondrial Reactive Oxygen Species Homeostasis through Enhanced Deacetyl-SOD2 via the Nrf2-PGC-1α-Sirt1 Pathway. Min-Yen Hsu, et al. Antioxidants (Basel). 2021 Jul;10(7):1125. PMC8301007, F8
Text mining of the figure suggests these Homo sapiens genes: SOD2, SIRT1, CAT

Caption: Proposed mechanism for the regulation of mtROS homeostasis by quercetin through the Sirt1 signaling pathway in NaIO3-induced retinal damage. Quercetin triggers the Nrf2-PGC-1α-Sirt-1 signaling pathway, which is required for Nrf2-PGC-1α-dependent Sirt1 transcription and subsequent enrichment within the mitochondria, thereby leading to deacetylation and activation of mitochondrial enzymes (SOD2) involved in mtROS regulation as well as stimulating mitochondrial H2O2synthesis, finally contributing to mtROS homeostasis in the retina, and then alleviating NaIO3-induced autophagic cell death, including the upregulation of LC3B, Beclin-1, and p62, as well as downregulation of Bcl-2. Quercetin treatment decreased the levels of related factors, which controlled the quality of mitochondria. Ac: acetyl.
